# Carboxypeptidase A6 (gene CPA6, UniProt Q8N4T0, HMDBP10013, locus 8q13.2); also called Carboxypeptidase B

Organism: Homo sapiens
Type: enzyme
EC: 3.4.17.-
Location: Secreted
General function: Involved in metallocarboxypeptidase activity
Specific function: Release of a C-terminal amino acid, but little or no action with -Asp, -Glu, -Arg, -Lys or -Pro
Domains: Peptidase_M14 (PF00246), Propep_M14 (PF02244)

## Associated metabolites
Zinc; Neurotensin

## Gene Ontology
Function: cation binding; carboxypeptidase activity; metallocarboxypeptidase activity; exopeptidase activity; peptidase activity, acting on l-amino acid peptides; peptidase activity; zinc ion binding; transition metal ion binding; hydrolase activity; catalytic activity; binding; metal ion binding; ion binding
Process: macromolecule metabolic process; metabolic process; protein metabolic process; proteolysis

## References
PMID 15489334, PMID 19413330, PMID 11836249, PMID 12454025